Pathway: glycolysis
Organism: Paracoccidioides lutzii (strain ATCC MYA-826 / Pb01) (Paracoccidioides brasiliensis)

Class: Carbohydrate degradation

Sub-pathway: D-glyceraldehyde 3-phosphate and glycerone phosphate from D-glucose
Step 4 of 4: Fructose-bisphosphate aldolase 1, gene FBA1, UniProt Q96UH7, EC 4.1.2.13
  beta-D-fructose 1,6-bisphosphate = D-glyceraldehyde 3-phosphate + dihydroxyacetone phosphate [RHEA:14729]
  Cofactors: Zn(2+)
  Function: Catalyzes the aldol condensation of dihydroxyacetone phosphate (DHAP or glycerone-phosphate) with glyceraldehyde 3-phosphate (G3P) to form fructose 1,6-bisphosphate (FBP) in gluconeogenesis and the reverse reaction in glycolysis.
Step 4 of 4: Fructose-bisphosphate aldolase 2, gene FBA2, UniProt Q8J0N6, EC 4.1.2.13
  beta-D-fructose 1,6-bisphosphate = D-glyceraldehyde 3-phosphate + dihydroxyacetone phosphate [RHEA:14729]
  Cofactors: Zn(2+)

Sub-pathway: D-glyceraldehyde 3-phosphate from glycerone phosphate
Step 1 of 1: Triosephosphate isomerase, gene TPI1, UniProt Q96VN5, EC 5.3.1.1
  D-glyceraldehyde 3-phosphate = dihydroxyacetone phosphate [RHEA:18585]

Sub-pathway: pyruvate from D-glyceraldehyde 3-phosphate
Step 1 of 5: Glyceraldehyde-3-phosphate dehydrogenase, gene GPD, UniProt Q8X1X3, EC 1.2.1.12
  D-glyceraldehyde 3-phosphate + phosphate + NAD(+) = (2R)-3-phospho-glyceroyl phosphate + NADH + H(+) [RHEA:10300]
  Location: Cytoplasm
